EC 2.7.10.1: receptor protein-tyrosine kinase (BRENDA) (part 6 of 17)

Gilardi-Hebenstreit, P.; Nieto, M.A.; Frain, M.; Mattei, M.G.; Chestier, A.; Wilkinson, D.G.; Charnay, P. An Eph-related receptor protein tyrosine kinase gene segmentally expressed in the developing mouse hindbrain (1993), Oncogene, 8, 1103.
Organisms: Mus musculus
Protein: Epha4 (Q03137)
Source tissue: hindbrain
Names used: receptor tyrosine kinase Sek

Stark, K.L.; McMahon, J.A.; McMahon, A.P. FGFR-4, a new member of the fibroblast growth factor receptor family, expressed in the definitive endoderm and skeletal muscle lineages of the mouse (1991), Development, 113, 641-651.
Organisms: Mus musculus
Protein: Fgfr4 (Q03142)
Source tissue: fetus (expressed in definitive endoderm of the developing gut and extraembryonic endoderm of the yolk-sac from 8.5 to 14.5 days p.c.); liver; lung
Names used: FGFR4; fibroblast growth factor receptor 4

Ganju, P.; Shigemoto, K.; Brennan, J.; Entwistle, A.; Reith, A.D. The Eck receptor tyrosine kinase is implicated in pattern formation during gastrulation, hindbrain segmentation and limb development (1994), Oncogene, 9, 1613-1624.
Organisms: Mus musculus
Protein: Epha2 (Q03145)
Substrates and products: ATP + protein -> ADP + protein tyrosine phosphate (intrinsic autophosphorylation activity)
Post-translational modification: glycoprotein; phosphoprotein (intrinsic autophosphorylation activity)
Molecular weight: 130000 Da
Names used: ephrin type-A receptor 2

Perez, J.L.; Jing, S.Q.; Wong, T.W. Identification of two isoforms of the Cak receptor kinase that are coexpressed in breast tumor cell lines (1996), Oncogene, 12, 1469-1477.
Organisms: Homo sapiens, Mus musculus
Protein: DDR1 (Q08345) [Homo sapiens]; Ddr1 (Q03146) [Mus musculus]
Natural substrates and products: primary function is likely to be in developmental regulation [Mus musculus]
Source tissue: embryo [Mus musculus]
Names used: Cak I receptor [Mus musculus]; epithelial discoidin domain receptor 1 [Mus musculus, Homo sapiens]

Merlio, J.P.; Ernfors, P.; Jaber, M.; Persson, H. Molecular cloning of rat trkC and distribution of cells expressing messenger RNAs for members of the trk family in the rat central nervous system (1992), Neuroscience, 51, 513-532.
Organisms: Rattus norvegicus
Protein: Ntrk3 (Q03351)
Source tissue: brain (areas expressing high levels of trkB or trkC mRNAs included olfactory formations, neocortex, hippocampus, thalamic and hypothalamic nuclei, brainstem nuclei, cerebellum and spinal cord motoneurons)
Names used: NT-3 growth factor receptor

Tsoulfas, P.; Soppet, D.; Escandon, E.; Tessarollo, L.; Mendoza-Ramirez, J.L.; Rosenthal, A.; Nikolics, K.; Parada, L.F. The rat trkC locus encodes multiple neurogenic receptors that exhibit differential response to neurotrophin-3 in PC12 cells (1993), Neuron, 10, 975-990.
Organisms: Rattus norvegicus
Protein: Ntrk3 (Q03351)
Natural substrates and products: rat trkC locus encodes multiple neurogenic receptors that exhibit differential response to neurotrophin-3 in PC12 cells
Names used: NT-3 growth factor receptor

Valenzuela, D.M.; Maisonpierre, P.C.; Glass, D.J.; Rojas, E.; Nunez, L.; Kong, Y.; Gies, D.R.; Stitt, T.N.; Ip, N.Y.; Yancopoulos, G.D. Alternative forms of rat TrkC with different functional capabilities (1993), Neuron, 10, 963-974.
Organisms: Rattus norvegicus
Protein: Ntrk3 (Q03351)
Source tissue: astrocyte; peripheral nerve
Names used: NT-3 growth factor receptor; TrkC; TrkC receptor tyrosine kinase

Friesel, R.; Brown, S.A. Spatially restricted expression of fibroblast growth factor receptor-2 during Xenopus development (1992), Development, 116, 1051-1058.
Organisms: Xenopus laevis
Protein: fgfr2 (Q03364)
Source tissue: embryo (localized to the anterior neural plate in early neurula stage embryos. Later in development, XFGFR-2 expression is found in the eye anlagen, midbrain-hindbrain boundary and the otic vesicle)
Cloning: expression of XFGFR-2 cDNA in COS1 cells
Names used: fibroblast growth factor receptor 2

August, A.; Gibson, S.; Kawakami, Y.; Kawakami, T.; Mills, G.B.; Dupont, B. CD28 is associated with and induces the immediate tyrosine phosphorylation and activation of the Tec family kinase ITK/EMT in the human Jurkat leukemic T-cell line (1994), Proc. Natl. Acad. Sci. USA, 91, 9347-9351.
Organisms: Mus musculus
Protein: Itk (Q03526)
Activators (+): protein-tyrosine kinase ITK/EMT is associated with CD28 and becomes tyrosine-phosphorylated and activated within seconds of CD28 ligation
Post-translational modification: phosphoprotein (protein-tyrosine kinase ITK/EMT is associated with CD28 and becomes tyrosine-phosphorylated and activated within seconds of CD28 ligation)
Names used: p72ITK/EMT; protein-tyrosine kinase ITK/EMT; tyrosine-protein kinase ITK/TSK

Ching, K.A.; Kawakami, Y.; Kawakami, T.; Tsoukas, C.D. Emt/Itk associates with activated TCR complexes: role of the pleckstrin homology domain (1999), J. Immunol., 163, 6006-6013.
Organisms: Mus musculus
Protein: Itk (Q03526)
Natural substrates and products: Emt/Itk is a protein tyrosine kinase required for T cell Ag receptor TCR-induced activation and development
Localisation: membrane (CD3epsilon chain induces the membrane colocalization of Emt/Itk with TCR/CD3)
Source tissue: mast cell; T-cell
Names used: T-cell-specific kinase; Tsk; tyrosine kinase Emt/Itk; tyrosine-protein kinase ITK/TSK

Heyeck, S.D.; Berg, L.J. Developmental regulation of a murine T-cell-specific tyrosine kinase gene, Tsk (1993), Proc. Natl. Acad. Sci. USA, 90, 669-673.
Organisms: Mus musculus
Protein: Itk (Q03526)
Natural substrates and products: role for Tsk in early T-lymphocyte differentiation
Source tissue: T-lymphocyte (exclusively expressed in T lymphocytes); thymus (increase in thymus during development from neonate to adult. Tsk is expressed in day 14 fetal thymus)
Names used: tyrosine-protein kinase ITK/TSK

King, P.D.; Sadra, A.; Han, A.; Liu, X.R.; Sunder-Plassmann, R.; Reinherz, E.L.; Dupont, B. CD2 signaling in T cells involves tyrosine phosphorylation and activation of the Tec family kinase, EMT/ITK/TSK (1996), Int. Immunol., 8, 1707-1714.
Organisms: Mus musculus
Protein: Itk (Q03526)
Natural substrates and products: important role for this kinase in CD2 co-stimulation of T cell responses
Post-translational modification: phosphoprotein (CD2 stimulation also leads to tyrosine phosphorylation and activation of the Tec family kinase, EMT/ITK/TSK)
Names used: Tec family kinase EMT/ITK/TSK; tyrosine-protein kinase ITK/TSK

Siliciano, J.D.; Morrow, T.A.; Desiderio, S.V. Itk, a T-cell-specific tyrosine kinase gene inducible by interleukin 2 (1992), Proc. Natl. Acad. Sci. USA, 89, 11194-11198.
Organisms: Mus musculus
Protein: Itk (Q03526)
Natural substrates and products: itk functions in a signal transduction pathway unique to T lymphocytes
Source tissue: T-cell
Molecular weight: 72000 Da
Names used: tyrosine-protein kinase ITK/TSK

Yazaki, N.; Fujita, H.; Ohta, M.; Kawasaki, T.; Itoh, N. The structure and expression of the FGF receptor-1 mRNA isoforms in rat tissues (1993), Biochim. Biophys. Acta, 1172, 37-42.
Organisms: Rattus norvegicus
Protein: Fgfr1 (Q04589)
Source tissue: brain; leukemia cell line (isoforms are products of abnormal alternative splicing in tumor cell lines); lymphoma cell line (isoforms are products of abnormal alternative splicing in tumor cell lines)
Names used: basic fibroblast growth factor receptor 1

Collesi, C.; Santoro, M.M.; Gaudino, G.; Comoglio, P.M. A splicing variant of the RON transcript induces constitutive tyrosine kinase activity and an invasive phenotype (1996), Mol. Cell. Biol., 16, 5518-5526.
Organisms: Homo sapiens
Protein: MST1R (Q04912)
Natural substrates and products: role for the Ron receptor in progression toward malignancy
Source tissue: cell culture (gastric cancer cell line KATO-III); KATO-III cell
Post-translational modification: proteolytic modification (mature Ron protein is a heterodimer of disulfide-linked alpha and beta chains, originated by proteolytic cleavage of a single-chain precursor of 185000 Da. Abnormal accumulation of an uncleaved single-chain protein delta-Ron of 165000 Da in gastric cancer cell line KATO-III, this molecule is encoded by a transcript differing from the full-length RON mRNA by an in-frame deletion of 49 amino acids in the beta-chain extracellular domain. The deleted transcript originates by an alternatively spliced cassette exon of 147 bp, flanked by two short introns)
Subunits: dimer (mature Ron protein is a heterodimer of disulfide-linked alpha and beta chains, originated by proteolytic cleavage of a single-chain precursor of 185000 Da)
Names used: macrophage-stimulating protein receptor; Ron tyrosine kinase receptor

Ronsin, C.; Muscatelli, F.; Mattei, M.G.; Breathnach, R. A novel putative receptor protein tyrosine kinase of the met family (1993), Oncogene, 8, 1195-1202.
Organisms: Homo sapiens
Protein: MST1R (Q04912)
Source tissue: keratinocyte (foreskin keratinocytes); leukemia cell line; lung; lymphoma cell line

Wang, M.H.; Ronsin, C.; Gesnel, M.C.; Coupey, L.; Skeel, A.; Leonard, E.J.; Breathnach, R. Identification of the ron gene product as the receptor for the human macrophage stimulating protein (1994), Science, 266, 117-119.
Organisms: Homo sapiens
Protein: MST1R (Q04912)
Natural substrates and products: ron gene product is a specific cell-surface receptor for macrophage-stimulating protein
Localisation: membrane

Crosier, K.E.; Hall, L.R.; Lewis, P.M.; Morris, C.M.; Wood, C.R.; Morris, J.C.; Crosier, P.S. Isolation and characterization of the human DTK receptor tyrosine kinase (1994), Growth Factors, 11, 137-144.
Organisms: Homo sapiens
Protein: TYRO3 (Q06418)
Source tissue: brain; cell culture (prominent expression in the embryonal carcinoma cell line NT2/D1); embryo (in fetal tissues, transcripts for DTK are detected in brain, kidney, lung and heart. Prominent expression in embryonal carcinoma cell line NT2/D1); kidney; ovary; testis
Names used: DTK receptor tyrosine kinase; tyrosine-protein kinase receptor TYRO3

Kajii, Y.; Ninomiya, D.; Kato, M.; Mizuguchi, M.; Saji, M.; Katsumoto, T.; Ohno, K.; Takashima, S.; Onodera, K. A tyrosine kinase-like molecule is localized in the nuclear membrane of neurons: hippocampal behavior under stress (1996), Biol. Cell., 88, 45-54.
Organisms: Homo sapiens
Protein: TYRO3 (Q06418)
Localisation: membrane (nuclear membrane of neurons)
Source tissue: neuron (nuclear membrane of neurons)
Names used: tyrosine-protein kinase receptor TYRO3

Ohashi, K.; Mizuno, K.; Kuma, K.; Miyata, T.; Nakamura, T. Cloning of the cDNA for a novel receptor tyrosine kinase, Sky, predominantly expressed in brain (1994), Oncogene, 9, 699-705.
Organisms: Homo sapiens
Protein: TYRO3 (Q06418)
Natural substrates and products: Sky may be involved in cell adhesion processes, particularly in the central nervous system
Source tissue: brain; cell culture (hepatoma HepG2)
Names used: receptor tyrosine kinase Sky; tyrosine-protein kinase receptor TYRO3

Polvi, A.; Armstrong, E.; Lai, C.; Lemke, G.; Huebner, K.; Spritz, R.A.; Guida, L.C.; Nicholls, R.D.; Alitalo, K. The human TYRO3 gene and pseudogene are located in chromosome 15q14-q25 (1993), Gene, 134, 289-293.
Organisms: Homo sapiens
Protein: TYRO3 (Q06418)
Source tissue: bone marrow; melanocyte; teratocarcinoma cell
Cloning: TYRO3 and TYRO3P are both assigned to chromosome 15q14-q25; TYRO3 gene processed pseudogene TYRO3P are cloned from human teratocarcinoma cell, bone marrow and melanocyte cDNA libraries
Names used: tyrosine-protein kinase receptor TYRO3

Iwama, A.; Hamaguchi, I.; Hashiyama, M.; Murayama, Y.; Yasunaga, K.; Suda, T. Molecular cloning and characterization of mouse TIE and TEK receptor tyrosine kinase genes and their expression in hematopoietic stem cells (1993), Biochem. Biophys. Res. Commun., 195, 301-309.
Organisms: Mus musculus
Protein: Tie1 (Q06806)
Source tissue: bone marrow; hematopoietic stem cell
Names used: tyrosine-protein kinase receptor Tie-1

Korhonen, J.; Lahtinen, I.; Halmekyto, M.; Alhonen, L.; Janne, J.; Dumont, D.; Alitalo, K. Endothelial-specific gene expression directed by the tie gene promoter in vivo (1995), Blood, 86, 1828-1835.
Organisms: Mus musculus
Protein: Tie1 (Q06806)
Source tissue: blood vessel (endothelium of blood vessel); endothelium (endothelium of blood vessel)
Cloning: endothelial-specific gene expression directed by the tie gene promoter in vivo
Names used: tyrosine-protein kinase receptor Tie-1

Ito, M.; Matsui, T.; Taniguchi, T.; Chihara, K. Alternative splicing generates two distinct transcripts for the Drosophila melanogaster fibroblast growth factor receptor homolog (1994), Gene, 139, 215-218.
Organisms: Drosophila melanogaster
Protein: htl (Q07407)
Cloning: alternative splicing generates two distinct transcripts for the Drosophila melanogaster fibroblast growth factor receptor homolog
Names used: fibroblast growth factor receptor homolog 1

Shishido, E.; Higashijima, S.; Emori, Y.; Saigo, K. Two FGF-receptor homologues of Drosophila: one is expressed in mesodermal primordium in early embryos (1993), Development, 117, 751-761.
Organisms: Drosophila melanogaster
Protein: htl (Q07407), btl (Q09147)
Source tissue: embryo (in early embryos, DFR1 RNA expression, requiring both twist and snail proteins, is specific to mesodermal primordium and invaginated mesodermal cells. At later stages, putative muscle precursor cells and cells in the central nervous system express DFR1)
Names used: fibroblast growth factor receptor homolog 1; fibroblast growth factor receptor homolog 2

Ohta, K.; Nakamura, M.; Hirokawa, K.; Tanaka, S.; Iwama, A.; Suda, T.; Ando, M.; Tanaka, H. The receptor tyrosine kinase, Cek8, is transiently expressed on subtypes of motoneurons in the spinal cord during development (1996), Mech. Dev., 54, 59-69.
Organisms: Gallus gallus
Protein: EPHA4 (Q07496)
Natural substrates and products: Cek8 suggests its involvement in cellular survival or cell-cell interactions for specific subpopulations of developing motoneurons
Source tissue: motoneuron; spinal cord (brachial and lumbar segments which innervate limb muscles)
Names used: ephrin type-A receptor 4; receptor tyrosine kinase Cek8

Soans, C.; Holash, J.A.; Pavlova, Y.; Pasquale, E.B. Developmental expression and distinctive tyrosine phosphorylation of the Eph-related receptor tyrosine kinase Cek9 (1996), J. Cell Biol., 135, 781-795.
Organisms: Gallus gallus
Protein: EPHB5 (Q07497)
Natural substrates and products: Cek9 plays an active role in embryonic signal transduction pathways
Substrates and products: ATP + protein -> ADP + protein tyrosine phosphate (autophosphorylation)
Source tissue: brain; embryo (at embryonic day 2, Cek9 immunoreactivity is concentrated in the eye, the brain, the posterior region of the neural tube, and the most recently formed somites. Later in development, Cek9 expression is widespread but particularly prominent in neural tissues); eye; neural tube (posterior region of neural tube)
Post-translational modification: phosphoprotein (autophosphorylation)
Names used: Eph-related receptor tyrosine kinase Cek9; ephrin type-B receptor 5

Sasaki, E.; Okamura, H.; Chikamune, T.; Kanai, Y.; Watanabe, M.; Naito, M.; Sakurai, M. Cloning and expression of the chicken c-kit proto-oncogene (1993), Gene, 128, 257-261.
Organisms: Gallus gallus
Protein: KIT (Q08156)
Source tissue: brain
Names used: Kit protein; mast/stem cell growth factor receptor

Di Marco, E.; Cutuli, N.; Guerra, L.; Cancedda, R.; De Luca, M. Molecular cloning of trkE, a novel trk-related putative tyrosine kinase receptor isolated from normal human keratinocytes and widely expressed by normal human tissues (1993), J. Biol. Chem., 268, 24290-24295.
Organisms: Homo sapiens
Protein: DDR1 (Q08345)
Source tissue: cell culture (trkE transcript is expressed at low levels by PC12 cells); keratinocyte
Names used: epithelial discoidin domain receptor 1; tyrosine kinase receptor trkE

Johnson, J.D.; Edman, J.C.; Rutter, W.J. A receptor tyrosine kinase found in breast carcinoma cells has an extracellular discoidin I-like domain (1993), Proc. Natl. Acad. Sci. USA, 90, 5677-5681.
Organisms: Homo sapiens
Protein: DDR1 (Q08345)
Source tissue: cell culture (breast carcinoma cells)
Names used: epithelial discoidin domain receptor 1

Laval, S.; Butler, R.; Shelling, A.N.; Hanby, A.M.; Poulsom, R.; Ganesan, T.S. Isolation and characterization of an epithelial-specific receptor tyrosine kinase from an ovarian cancer cell line (1994), Cell Growth Differ., 5, 1173-1183.
Organisms: Homo sapiens
Protein: DDR1 (Q08345)
Substrates and products: ATP + protein tyrosine -> ADP + protein tyrosine phosphate (autophosphorylation)
Source tissue: cell culture (epithelial ovarian cancer cell line SKOV-3)
Post-translational modification: phosphoprotein (autophosphorylation)
Molecular weight: 140000 Da
Names used: epithelial discoidin domain receptor 1; protein receptor tyrosine kinase RTK 6

Perez, J.L.; Shen, X.; Finkernagel, S.; Sciorra, L.; Jenkins, N.A.; Gilbert, D.J.; Copeland, N.G.; Wong, T.W. Identification and chromosomal mapping of a receptor tyrosine kinase with a putative phospholipid binding sequence in its ectodomain (1994), Oncogene, 9, 211-219.
Organisms: Homo sapiens
Protein: DDR1 (Q08345)
Natural substrates and products: involved in cell-cell interactions
Cloning: Cak gene is localized to chromosome 6
Names used: epithelial discoidin domain receptor 1

Playford, M.P.; Butler, R.J.; Wang, X.C.; Katso, R.M.; Cooke, I.E.; Ganesan, T.S. The genomic structure of discoidin receptor tyrosine kinase (1996), Genome Res., 6, 620-627.
Organisms: Homo sapiens
Protein: DDR1 (Q08345)
Names used: Discoidin receptor tyrosine kinase; epithelial discoidin domain receptor 1

Glazer, L.; Shilo, B.Z. The Drosophila FGF-R homolog is expressed in the embryonic tracheal system and appears to be required for directed tracheal cell extension (1991), Genes Dev., 5, 697-705.
Organisms: Drosophila melanogaster
Protein: btl (Q09147)
Natural substrates and products: required for directed tracheal cell extension
Source tissue: embryo (embryonic tracheal system)
Names used: fibroblast growth factor receptor homolog 2

Klambt, C.; Glazer, L.; Shilo, B.Z. breathless, a Drosophila FGF receptor homolog, is essential for migration of tracheal and specific midline glial cells (1992), Genes Dev., 6, 1668-1678.
Organisms: Drosophila melanogaster
Protein: btl (Q09147)
Natural substrates and products: essential for migration of tracheal and specific midline glial cells
Names used: fibroblast growth factor receptor homolog 2

Shishido, E.; Emori, Y.; Saigo, K. Identification of seven novel protein-tyrosine kinase genes of Drosophila by the polymerase chain reaction (1991), FEBS Lett., 289, 235-238.
Organisms: Drosophila melanogaster
Protein: htl (Q07407), btl (Q09147)
Names used: fibroblast growth factor receptor homolog 2; HTL protein

Gal, A.; Li, Y.; Thompson, D.A.; Weir, J.; Orth, U.; Jacobson, S.G.; Apfelstedt-Sylla, E.; Vollrath, D. Mutations in MERTK, the human orthologue of the RCS rat retinal dystrophy gene, cause retinitis pigmentosa (2000), Nat. Genet., 26, 270-271.
Organisms: Homo sapiens
Protein: MERTK (Q12866)
Natural substrates and products: mutations in MERTK, the human orthologue of the RCS rat retinal dystrophy gene, cause retinitis pigmentosa
Names used: proto-oncogene tyrosine-protein kinase MER

Graham, D.K.; Dawson, T.L.; Mullaney, D.L.; Snodgrass, H.R.; Earp, H.S. Cloning and mRNA expression analysis of a novel human protooncogene, c-mer (1994), Cell Growth Differ., 5, 647-657.
Organisms: Homo sapiens
Protein: MERTK (Q12866)
Source tissue: epithelium (tissues of epithelial and reproductive origin); monocyte
Names used: proto-oncogene tyrosine-protein kinase MER

Elenius, K.; Corfas, G.; Paul, S.; Choi, C.J.; Rio, C.; Plowman, G.D.; Klagsbrun, M. A novel juxtamembrane domain isoform of HER4/ErbB4. Isoform-specific tissue distribution and differential processing in response to phorbol ester (1997), J. Biol. Chem., 272, 26761-26768.
Organisms: Homo sapiens
Protein: ERBB4 (Q15303)
Activators (+): betacellulin (activates); heparin-binding EGF-like growth factor (activates); neuregulins (activates)
Names used: epidermal growth factor receptor 4; receptor protein-tyrosine kinase erbB-4

Garcia, R.A.; Vasudevan, K.; Buonanno, A. The neuregulin receptor ErbB-4 interacts with PDZ-containing proteins at neuronal synapses (2000), Proc. Natl. Acad. Sci. USA, 97, 3596-3601.
Organisms: Homo sapiens
Protein: ERBB4 (Q15303)
Names used: epidermal growth factor receptor 4; ErbB-4 receptor; neuregulin receptor ErbB-4

Plowman, G.D.; Culouscou, J.M.; Whitney, G.S.; Green, J.M.; Carlton, G.W.; Foy, L.; Neubauer, M.G.; Shoyab, M. Ligand-specific activation of HER4/p180erbB4, a fourth member of the epidermal growth factor receptor family (1993), Proc. Natl. Acad. Sci. USA, 90, 1746-1750.
Organisms: Homo sapiens
Protein: ERBB4 (Q15303)
Source tissue: brain; cell culture (several breast carcinoma cell lines); cerebellum; heart; pituitary gland; skeletal muscle
Molecular weight: 180000 Da
Cloning: isolation and recombinant expression of a cDNA clone encoding HER4
Names used: epidermal growth factor receptor 4

McGregor, L.M.; Baylin, S.B.; Griffin, C.A.; Hawkins, A.L.; Nelkin, B.D. Molecular cloning of the cDNA for human TrkC (NTRK3), chromosomal assignment, and evidence for a splice variant (1994), Genomics, 22, 267-272.
Organisms: Homo sapiens
Protein: NTRK3 (Q16288)
Activators (+): neurotrophin-3 (activates)
Cloning: TrkC is mapped to chromosome 15q24-q25
Names used: NT-3 growth factor receptor; TrkC

Shelton, D.L.; Sutherland, J.; Gripp, J.; Camerato, T.; Armanini, M.P.; Phillips, H.S.; Carroll, K.; Spencer, S.D.; Levinson, A.D. Human trks: molecular cloning, tissue distribution, and expression of extracellular domain immunoadhesins (1995), J. Neurosci., 15, 477-491.
Organisms: Homo sapiens
Protein: NTRK3 (Q16288), NTRK2 (Q16620)
Names used: BDNF/NT-3 growth factors receptor; NT-3 growth factor receptor

Allen, S.J.; Dawbarn, D.; Eckford, S.D.; Wilcock, G.K.; Ashcroft, M.; Colebrook, S.M.; Feeney, R.; MacGowan, S.H. Cloning of a non-catalytic form of human trkB and distribution of messenger RNA for trkB in human brain (1994), Neuroscience, 60, 825-834.
Organisms: Homo sapiens
Protein: NTRK2 (Q16620)
Source tissue: brain (fetal and adult)
Cloning: cloning of a non-catalytic form of human trkB
Names used: BDNF/NT-3 growth factors receptor

Nakagawara, A.; Liu, X.G.; Ikegaki, N.; White, P.S.; Yamashiro, D.J.; Nycum, L.M.; Biegel, J.A.; Brodeur, G.M. Cloning and chromosomal localization of the human TRK-B tyrosine kinase receptor gene (NTRK2) (1995), Genomics, 25, 538-546.
Organisms: Homo sapiens
Protein: NTRK2 (Q16620)
Post-translational modification: glycoprotein (glycosylation sites on the extracellular domain)
Cloning: TRK-B gene is localized to chromosome 9q22.1
Names used: BDNF/NT-3 growth factors receptor

Stoilov, P.; Castren, E.; Stamm, S. Analysis of the human TrkB gene genomic organization reveals novel TrkB isoforms, unusual gene length, and splicing mechanism (2002), Biochem. Biophys. Res. Commun., 290, 1054-1065.
Organisms: Homo sapiens
Protein: NTRK2 (Q16620)
Names used: BDNF/NT-3 growth factors receptor

Karn, T.; Holtrich, U.; Brauninger, A.; Bohme, B.; Wolf, G.; Rubsamen-Waigmann, H.; Strebhardt, K. Structure, expression and chromosomal mapping of TKT from man and mouse: a new subclass of receptor tyrosine kinases with a factor VIII-like domain (1993), Oncogene, 8, 3433-3440.
Organisms: Homo sapiens, Mus musculus
Protein: DDR2 (Q16832) [Homo sapiens]; Ddr2 (Q62371) [Mus musculus]
Names used: discoidin domain receptor 2 [Homo sapiens]; receptor protein tyrosine kinase RTK [Homo sapiens]; Tyro 10 receptor tyrosine kinase [Mus musculus]

Wilson, C.; Goberdhan, D.C.; Steller, H. Dror, a potential neurotrophic receptor gene, encodes a Drosophila homolog of the vertebrate Ror family of Trk-related receptor tyrosine kinases (1993), Proc. Natl. Acad. Sci. USA, 90, 7109-7113.
Organisms: Drosophila melanogaster
Protein: Ror (Q24488)
Natural substrates and products: the neurotrophic receptor may function during early stages of neural development
Source tissue: embryo (expressed specifically in the developing nervous system)
Names used: Dror protein; tyrosine-protein kinase transmembrane receptor Ror

Callahan, C.A.; Bonkovsky, J.L.; Scully, A.L.; Thomas, J.B. Derailed is required for muscle attachment site selection in Drosophila (1996), Development, 122, 2761-2767.
Organisms: Drosophila melanogaster
Protein: drl (Q27324)
Natural substrates and products: essential for the pathfinding ability of expressing neurons, participates in a mechanism required for muscle attachment site selection
Source tissue: embryo (embryonic muscles and neighboring epidermal cells)
Names used: Drl RTK; tyrosine-protein kinase Drl

Callahan, C.A.; Muralidhar, M.G.; Lundgren, S.E.; Scully, A.L.; Thomas, J.B. Control of neuronal pathway selection by a Drosophila receptor protein-tyrosine kinase family member (1995), Nature, 376, 171-174.
Organisms: Drosophila melanogaster
Protein: drl (Q27324)
Natural substrates and products: receptor protein-tyrosine kinase involvement in key aspects of neuronal pathway recognition
Source tissue: embryo (expressed by a small subset of embryonic interneurons whose growth cones choose common pathways during development)
Names used: tyrosine-protein kinase Drl

Dura, J.M.; Taillebourg, E.; Preat, T. The Drosophila learning and memory gene linotte encodes a putative receptor tyrosine kinase homologous to the human RYK gene product (1995), FEBS Lett., 370, 250-254.
Organisms: Drosophila melanogaster
Protein: drl (Q27324)
Natural substrates and products: part of a novel signal transduction cascade involved in learning and memory
Names used: tyrosine-protein kinase Drl

Taillebourg, E.; Dura, J.M. A novel mechanism for P element homing in Drosophila (1999), Proc. Natl. Acad. Sci. USA, 96, 6856-6861.
Organisms: Drosophila melanogaster
Protein: drl (Q27324)
Names used: tyrosine-protein kinase Drl

Gamulin, V.; Rinkevich, B.; Schacke, H.; Kruse, M.; Muller, I.M.; Muller, W.E. Cell adhesion receptors and nuclear receptors are highly conserved from the lowest metazoa (marine sponges) to vertebrates (1994), Biol. Chem. Hoppe-Seyler, 375, 583-588.
Organisms: Geodia cydonium
Protein: GCTK 2 (Q27656)
Names used: sponge receptor tyrosine kinase

Gamulin, V.; Skorokhod, A.; Kavsan, V.; Muller, I.M.; Muller, W.E. Experimental indication in favor of the introns-late theory: the receptor tyrosine kinase gene from the sponge Geodia cydonium (1997), J. Mol. Evol., 44, 242-252.
Organisms: Geodia cydonium
Protein: GCTK 2 (Q27656)
Localisation: membrane (transmembrane protein)
Names used: sponge receptor tyrosine kinase

Schacke, H.; Rinkevich, B.; Gamulin, V.; Muller, I.M.; Muller, W.E. Immunoglobulin-like domain is present in the extracellular part of the receptor tyrosine kinase from the marine sponge Geodia cydonium (1994), J. Mol. Recognit., 7, 273-276.
Organisms: Geodia cydonium
Protein: GCTK 2 (Q27656)
Names used: sponge receptor tyrosine kinase

Tanaka, S.; Yanagisawa, N.; Tojo, H.; Kim, Y.J.; Tsujimura, T.; Kitamura, Y.; Sawasaki, T.; Tachi, C. Molecular cloning of cDNA encoding the c-kit receptor of Shiba goats and a novel alanine insertion specific to goats and sheep in the kinase insert region (1997), Biochim. Biophys. Acta, 1352, 151-155.
Organisms: Capra hircus
Protein: KIT (Q28317)
Source tissue: heart
Names used: mast/stem cell growth factor receptor

Herbst, R.; Munemitsu, S.; Ullrich, A. Oncogenic activation of v-kit involves deletion of a putative tyrosine-substrate interaction site (1995), Oncogene, 10, 369-379.
Organisms: Felis silvestris
Protein: KIT (Q28889) (ssp. catus)
Localisation: membrane
Names used: mast/stem cell growth factor receptor

Nakamura, T.; Ushijima, T.; Ishizaka, Y.; Nagao, M.; Arai, M.; Yamazaki, Y.; Ishikawa, T. Cloning and activation of the Syrian hamster neu proto-oncogene (1994), Gene, 140, 251-255.
Organisms: Mesocricetus auratus
Protein: ERBB2 (Q60553)
Substrates and products: ATP + protein tyrosine -> ADP + protein tyrosine phosphate (autophosphorylation)
Localisation: membrane
Post-translational modification: phosphoprotein
Cloning: activity is transformed in an NIH 3T3 assay
Names used: receptor protein-tyrosine kinase erbB-2

Zhou, R.; Copeland, T.D.; Kromer, L.F.; Schulz, N.T. Isolation and characterization of Bsk, a growth factor receptor-like tyrosine kinase associated with the limbic system (1994), J. Neurosci. Res., 37, 129-143.
Organisms: Mus musculus
Protein: Epha5 (Q60629)
Source tissue: brain; embryo (in 16.5 day mouse embryos, bsk is expressed predominantly in the primordial cortex of the telencephalon); limbic system (expressed at high levels in the hippocampus, tenia tecta, indusium griseum, and the piriform cortex, major components of the limbic system); no expression detected in adult heart, spleen, lung, liver, skeletal muscle, and kidney
Names used: brain specific kinase; ephrin type-A receptor 5; receptor-like protein tyrosine kinase bsk

Graham, D.K.; Bowman, G.W.; Dawson, T.L.; Stanford, W.L.; Earp, H.S.; Snodgrass, H.R. Cloning and developmental expression analysis of the murine c-mer tyrosine kinase (1995), Oncogene, 10, 2349-2359.
Organisms: Mus musculus
Protein: Mertk (Q60805)
Natural substrates and products: tyrosine kinase may play an important function in the developing mouse
Source tissue: embryo (expressed during most, if not all, stages of embryological development beginning in the morula and blastocyst and progressing through the yolk sac and fetal liver stages. This early and consistent expression of c-mer is confirmed during in vitro differentiation of embryonic stem cells); hematopoietic cell (c-mer seems to be expressed predominantly if not exclusively in the monocytic lineage)
Names used: proto-oncogene tyrosine-protein kinase MER

Ciossek, T.; Millauer, B.; Ullrich, A. Identification of alternatively spliced mRNAs encoding variants of MDK1, a novel receptor tyrosine kinase expressed in the murine nervous system (1995), Oncogene, 10, 97-108.
Organisms: Mus musculus
Protein: Epha7 (Q61772)
Natural substrates and products: important role in the formation of neuronal structures and possibly other morphogenic processes
Source tissue: brain; spleen; testis
Names used: ephrin type-A receptor 7; MDK1; mouse developmental kinase 1

Ellis, J.; Liu, Q.; Breitman, M.; Jenkins, N.A.; Gilbert, D.J.; Copeland, N.G.; Tempest, H.V.; Warren, S.; Muir, E.; Schilling, H.; et al. Embryo brain kinase: a novel gene of the eph/elk receptor tyrosine kinase family (1995), Mech. Dev., 52, 319-341.
Organisms: Mus musculus
Protein: Epha7 (Q61772)
Source tissue: brain (expression in many parts of the developing mouse brain, in the adult brain it is expressed exclusively and abundantly in the hippocampus)
Cloning: maps to chromosome 4
Names used: EBK; embryo brain kinase; ephrin type-A receptor 7

Chellaiah, A.T.; McEwen, D.G.; Werner, S.; Xu, J.; Ornitz, D.M. Fibroblast growth factor receptor (FGFR) 3. Alternative splicing in immunoglobulin-like domain III creates a receptor highly specific for acidic FGF/FGF-1 (1994), J. Biol. Chem., 269, 11620-11627.
Organisms: Mus musculus
Protein: Fgfr3 (Q61851)
Names used: FGFR3; fibroblast growth factor receptor 3

Katoh, O.; Hattori, Y.; Sasaki, H.; Sakamoto, H.; Fujimoto, K.; Fujii, T.; Sugimura, T.; Terada, M. Isolation of the complementary DNA encoding a mouse heparin-binding growth factor receptor with the use of a unique kinase insert sequence (1993), Cancer Res., 53, 1136-1141.
Organisms: Mus musculus
Protein: Fgfr3 (Q61851)
Source tissue: brain
Names used: fibroblast growth factor receptor 3; sam3 protein

Ornitz, D.M.; Leder, P. Ligand specificity and heparin dependence of fibroblast growth factor receptors 1 and 3 (1992), J. Biol. Chem., 267, 16305-16311.
Organisms: Mus musculus
Protein: Fgfr3 (Q61851)
Names used: fibroblast growth factor receptor 3

Iwama, A.; Okano, K.; Sudo, T.; Matsuda, Y.; Suda, T. Molecular cloning of a novel receptor tyrosine kinase gene, STK, derived from enriched hematopoietic stem cells (1994), Blood, 83, 3160-3169.
Organisms: Mus musculus
Protein: Mst1r (Q62190)
Source tissue: hematopoietic cell (hematopoietic stem cells)
Names used: macrophage-stimulating protein receptor